Possible Homo sapiens genes, matched automatically to the figure's text: IL1B, ACE2, JAK1, SOCS3, STAT3

Caption: (A) Monocytic and macrophage contribution to SARS-CoV-2 hyperinflammation. SARS-CoV-2 directly infects pulmonary pneumocytes, causing cell death and the release of danger-associated molecular patterns, activating macrophages. Viral spike protein also triggers release of inflammatory cytokines, including interleukin (IL)-1β, IL-6, granulocyte-macrophage colony-stimulating factor (GM-CSF) and macrophage inflammatory protine (MIP)-1 by alveolar-resident macrophages, promoting monocytic infiltration. Additionally, internalization of ACE2 on viral entry leads to increased angiotensin II, facilitating reactive oxygen species production, tissue damage, and an NF-κB-driven inflammatory gene expression program that includes production of chemokines, cytokines, and IL-6. (B) Contribution of IL-6 signaling to COVID-19 inflammatory cascade. Trimeric complex formation with IL-6, IL-6R and gp130 leads to dimerization and autophosphorylation of JAK1. Phosphorylated JAK1 triggers STAT3 phosphorylation and translocation to the nucleus, initiating acute-phase protein production, including chemokines, cytokines and IL-6. Phospho-JAK1 may also contribute to acute-phase transcription through an extracellular signal-regulated kinase (ERK)-dependent pathway that relies on SHP2 and Ras. Notably, IL-6 also induces expression of SOCS1 and SOC3, which negatively regulate JAK/STAT signaling. The classical signaling pathway is largely restricted to the lymphocyte compartment, where it contributes to adaptive immunity, whereas trans signaling may occur in any tissue type and is generally pro-inflammatory. Interventions that may alleviate inflammatory IL-6 signaling (ie, tocilizumab or tyrosine kinase inhibitors) are shown.
Paper: IL-6 modulation for COVID-19: the right patients at the right time?. Paolo Antonio Ascierto, et al. J Immunother Cancer. 2021;9(4):e002285. PMC8042594, F1
Pathway figure: Monocytic and macrophage contribution to SARS-CoV-2 hyperinflammation
